Dihydrolipoyl dehydrogenase, mitochondrial (gene DLD, UniProt P09622, HMDBP00054, locus 7q31-q32); also called Dihydrolipoamide dehydrogenase, Glycine cleavage system L protein

Organism: Homo sapiens
EC: 1.8.1.4
Location: Mitochondrion matrix
General function: Involved in oxidoreductase activity
Specific function: Lipoamide dehydrogenase is a component of the glycine cleavage system as well as of the alpha-ketoacid dehydrogenase complexes. Involved in the hyperactivation of spermatazoa during capacitation and in the spermatazoal acrosome reaction.
Domains: Pyr_redox (PF00070), Pyr_redox_2 (PF07992), Pyr_redox_dim (PF02852)

Reactions:
Protein N(6)-(dihydrolipoyl)lysine + NAD = protein N(6)-(lipoyl)lysine + NADH (experimental data)
reaction R01698 (experimental data)
Dihydrolipoylprotein + NAD = Lipoylprotein + NADH+Hydrogen Ion (experimental data; R03815)
Enzyme N6-(dihydrolipoyl)lysine + NAD = Enzyme N6-(lipoyl)lysine + NADH+Hydrogen Ion (experimental data; R07618)
reaction R00209 (experimental data)

Associated metabolites:
Lipoamide; Dihydrolipoamide; FAD; NAD; NADH; 2-Hydroxybutyric acid (PMID 6688766); 3-Deoxy-D-glycero-D-galacto-2-nonulosonic acid; Oxoglutaric acid; Oxoadipic acid; Pyruvic acid; Succinyl-CoA; Acetyl-CoA; Glutaryl-CoA; Coenzyme A; Carbon dioxide; Hydrogen Ion

Pathways:
2-aminoadipic 2-oxoadipic aciduria (SMP00719); 2-ketoglutarate dehydrogenase complex deficiency (SMP00549); 2-Methyl-3-Hydroxybutryl CoA Dehydrogenase Deficiency (SMP00137); 3-Hydroxy-3-Methylglutaryl-CoA Lyase Deficiency (SMP00138); 3-hydroxyisobutyric acid dehydrogenase deficiency (SMP00521); 3-hydroxyisobutyric aciduria (SMP00522); 3-Methylcrotonyl Coa Carboxylase Deficiency Type I (SMP00237); 3-Methylglutaconic Aciduria Type I (SMP00139); 3-Methylglutaconic Aciduria Type III (SMP00140); 3-Methylglutaconic Aciduria Type IV (SMP00141); 3-Phosphoglycerate dehydrogenase deficiency (SMP00721); Beta-Ketothiolase Deficiency (SMP00173); Citrate cycle (TCA cycle) (map00020); Citric Acid Cycle (SMP00057); Congenital lactic acidosis (SMP00546); Dihydropyrimidine Dehydrogenase Deficiency (DHPD) (SMP00179); Dimethylglycine Dehydrogenase Deficiency (SMP00242); Dimethylglycine Dehydrogenase Deficiency (SMP00484); Fumarase deficiency (SMP00547); Glutaminolysis and Cancer (SMP02298); Glutaric Aciduria Type I (SMP00186); Glycine, serine and threonine metabolism (map00260); Glycine, serine and threonine metabolism (map00260); Glycolysis / Gluconeogenesis (map00010); Hyperglycinemia, non-ketotic (SMP00485); Hyperlysinemia I, Familial (SMP00527); Hyperlysinemia II or Saccharopinuria (SMP00528); Isobutyryl-coa dehydrogenase deficiency (SMP00523); Isovaleric acidemia (SMP00524); Isovaleric Aciduria (SMP00238); Leigh Syndrome (SMP00196); Lysine degradation (map00310); Maple Syrup Urine Disease (SMP00199); Methylmalonate Semialdehyde Dehydrogenase Deficiency (SMP00384); Methylmalonic Aciduria (SMP00200); Mitochondrial complex II deficiency (SMP00548); Nitrogen metabolism (map00910); Non Ketotic Hyperglycinemia (SMP00223); Primary hyperoxaluria II, PH2 (SMP00558); Propionic Acidemia (SMP00236); Pyridoxine dependency with seizures (SMP00571); Pyruvate Decarboxylase E1 Component Deficiency (PDHE1 Deficiency) (SMP00334); Pyruvate Dehydrogenase Complex Deficiency (SMP00212); Pyruvate dehydrogenase deficiency (E2) (SMP00551); Pyruvate dehydrogenase deficiency (E3) (SMP00550); Pyruvate kinase deficiency (SMP00559); Pyruvate metabolism (map00620); Pyruvate metabolism (map00620); Saccharopinuria/Hyperlysinemia II (SMP00239); Sarcosinemia (SMP00244); The oncogenic action of 2-hydroxyglutarate (SMP02291); The oncogenic action of D-2-hydroxyglutarate in  Hydroxygluaricaciduria (SMP02359); The Oncogenic Action of Fumarate (SMP02295); The oncogenic action of L-2-hydroxyglutarate in  Hydroxygluaricaciduria (SMP02358); The Oncogenic Action of Succinate (SMP02292); Threonine and 2-Oxobutanoate Degradation (SMP00452); Valine, leucine and isoleucine degradation (map00280); Valine, leucine and isoleucine degradation (map00280); Warburg Effect (SMP00654)

Gene Ontology:
Biological process: branched-chain amino acid catabolic process; cellular nitrogen compound metabolic process; 2-oxoglutarate metabolic process; lysine catabolic process; proteolysis; pyruvate metabolic process; tricarboxylic acid cycle; aging; acetyl-CoA biosynthetic process from pyruvate; cell redox homeostasis; dihydrolipoamide metabolic process; gastrulation; lipoate metabolic process; mitochondrial electron transport, NADH to ubiquinone; regulation of acetyl-CoA biosynthetic process from pyruvate; regulation of membrane potential; sperm capacitation
Cellular component: mitochondrial matrix; nucleus; flagellum; acrosomal matrix; oxoglutarate dehydrogenase complex; pyruvate dehydrogenase complex
Component: cell part; intracellular part; cytoplasm
Function: binding; catalytic activity; nucleoside binding; purine nucleoside binding; adenyl nucleotide binding; oxidoreductase activity; oxidoreductase activity, acting on nadh or nadph; oxidoreductase activity, acting on a sulfur group of donors, nad or nadp as acceptor; dihydrolipoyl dehydrogenase activity; fad or fadh2 binding
Molecular function: NAD binding; flavin adenine dinucleotide binding; dihydrolipoyl dehydrogenase activity; lipoamide binding
Process: metabolic process; cellular process; oxidation reduction; cellular homeostasis; cell redox homeostasis

References:
PMID 14702039, PMID 15489334, PMID 19608861, PMID 16263718, PMID 16442803, PMID 3693355, PMID 3278312, PMID 8406489, PMID 12690205, PMID 1332063, PMID 15946682, PMID 8506365, PMID 8968745, PMID 9934985